Model integrating calcium mobilization into the Fas signaling pathway
Requirement of biphasic calcium release from the endoplasmic reticulum for Fas-mediated apoptosis. Ann L. Wozniak, et al. J Cell Biol. 2006 Dec 4;175(5):709-714. PMC2064670, F5

Model integrating calcium mobilization into the Fas signaling pathway. Fas receptor stimulation causes rapid formation of the DISC complex, minimally comprising Fas-associated death domain protein (FADD) and initiator caspases 8/10. Our results suggest a rapid activation of PLC-γ1, leading to IP3 generation and calcium release from IP3R channels (indicated in red). Calcium release from IP3R stores combined with increased mitochondrial permeability further amplify cytochrome c release. A temporally distinct chronic elevation of cytoplasmic calcium also occurs over the course of hours, mediated by cytochrome c binding to IP3R.

Automatic matches of the figure's words to Homo sapiens gene names (unchecked): FAS, FADD, BID
